MNXR166685: reaction in the MetaNetX namespace

Reaction: 7,9,9'-tri-cis-neurosporene (MNXM1370533) + a quinol (MNXM56807) = 9,9'-di-cis-zeta-carotene (MNXM2796) + a quinone (MNXM740099)
Mass and charge balanced.

The same reaction in each source database:
- Rhea 30959: 9,9'-di-cis-zeta-carotene + a quinone = 7,9,9'-tri-cis-neurosporene + a quinol
